A KEGG ortholog group

Pathways
  Homologous recombination (map03440)

Functional classification
  KEGG Orthology (KO) > Brite Hierarchies > Protein families: genetic information processing > DNA repair and recombination proteins
  Enzymes > 5. Isomerases > 5.6  Isomerases altering macromolecular conformation > 5.6.2  Enzymes altering nucleic acid conformation > 5.6.2.4  DNA 3'-5' helicase
  DNA repair and recombination proteins > Prokaryotic type > DSBR (double strand breaks repair) > HR (homologous recombination) > RecFOR pathway proteins

This ortholog is ATP-dependent DNA helicase RecG.
KEGG ortholog K03655
Symbol: recG
EC: 5.6.2.4

Genes in model organisms
  Arabidopsis thaliana (thale cress): AT2G01440
  Escherichia coli K-12 MG1655: recG
  Bacillus subtilis subsp. subtilis 168: recG
  Oryza sativa japonica (Japanese rice): 4330491
  Mycobacterium tuberculosis H37Rv: recG
  Pseudomonas aeruginosa PAO1: recG
  Synechocystis sp. PCC 6803: recG

Cross-references
  COG: COG1200

References
  Whitby MC et al. Branch migration of Holliday junctions: identification of RecG protein as a junction specific DNA helicase. EMBO J 13:5220-8 (1994) PMID:7957087
